Automatic matches of the figure's words to Homo sapiens gene names (unchecked): BCR, RELB, JUNB, PIGS, MAFK, ZFP36, CS, MAFF

Caption: Sub-network of the innate signaling pathway obtained after IPA analysis of the differentially expressed genes in A549 lung epithelial cells infected with WM 06.482 conidia. Significantly up-regulated genes are shown in red, the intensity of red color shows the level of up-regulation of the gene expressed as log2 (fold change). The genes that did not show any changes in expression after 8 h of incubation with WM 06.482 are shown in grey. The full network is presented as Supplementary Fig. S.
Paper: Interactions of an Emerging Fungal Pathogen Scedosporium aurantiacum with Human Lung Epithelial Cells. Jashanpreet Kaur, et al. Sci Rep. 2019;9:5035. PMC6430781, F5
Pathway figure: Sub-network of the innate signaling pathway obtained after IPA analysis of the differentially expressed genes in A549 lung epithelial cells infected with WM 06.482 conidia
